Organism: Homo sapiens
Source: HGNC, mainclass

Members (15):
- CA1, CA10, CA11, CA12, CA13, CA14, CA2, CA3, CA4, CA5A, CA5B, CA6, CA7, CA8, CA9

Category: Carbonic anhydrases